Relations of Homo sapiens COP1 in Comparative Toxicogenomics Database, through Pathway Commons
This database curates links between chemicals and genes. Its gene-to-gene pairs are inferred by rule, often only because both genes are linked to the same chemical, so the cited papers may not show a direct effect.

COP1 is affected by (-)-epigallocatechin 3-gallate [PMID 22079256]; CGP 52608 [PMID 28238834]; Copper [PMID 30911355]; all-trans-retinoic acid [PMID 33167477]; aristolochic acid A [PMID 33212167]; atrazine [PMID 22378314]; benzo[a]pyrene [PMID 20064835, 20106945, 21632981, 27901495]; cadmium atom [PMID 35301059]; chelator [PMID 30911355]; ketoconazole [PMID 36621641]; paracetamol [PMID 21420995]; potassium chromate [PMID 22079256]; sunitinib [PMID 31533062]; valproic acid [PMID 29154799].
COP1 is in a complex with RORA.